# Transfer of an aminocarboxypropyl group: reactions of human microbiome metabolites

Source: MiMeDB, the Microbial Metabolites Database

## Reactions (main precursor => main product)
S-Adenosylmethionine => 5'-Methylthioadenosine; enzyme: 16S rRNA aminocarboxypropyltransferase; found in 22 microbes, among them Methanobrevibacter smithii, Halobacterium salinarum, Sulfolobus islandicus, distributa, Methanothermobacter thermautotrophicus, Methanococcoides burtonii, Methanosphaera stadtmanae, Methanosarcina barkeri, Methanocaldococcus jannaschii, Methanosarcina mazei, Methanosarcina acetivorans, Methanopyrus kandleri, Sulfolobus tokodaii, Thermoplasma volcanium, Thermoplasma acidophilum, Sulfolobus solfataricus; source RHEA
S-Adenosylmethionine => 5'-Methylthioadenosine; enzyme: 18S rRNA aminocarboxypropyltransferase; found in 2 microbes, among them Schizosaccharomyces pombe, Saccharomyces cerevisiae; source RHEA